YAP1 regulon (part 1 of 10)
Saccharomyces cerevisiae S288c, YEASTRACT+

Systematic name: YML007W
Product: DNA-binding transcription factor YAP1
Targets: 6380 genes: 751 with DNA binding evidence, 6356 with expression evidence, 727 with both
Sign: positive means that the factor raises the gene's expression

EMSA (direct evidence; Lee 1999, PMID 10347154). Strain S288c. Condition: in vitro. Genes bound (1):
TSA1

lacZ - wt vs mutant promoter sequence (direct evidence; Dormer 2000, PMID 10921921). Strain S288c. Condition: 0,1mM Cadmium 2h. Genes positively regulated (1):
GSH1

lacZ - wt vs mutant promoter sequence (direct evidence; Nguyên 2001, PMID 11056165). Strain S288c. Condition: Methylmethane sulfonate stress. Genes positively regulated (1):
FLR1

EMSA (direct evidence; Bourdineaud 2000, PMID 11115121). Strain S288c. Genes bound (1):
SRP1

lacZ - wt vs mutant promoter sequence (direct evidence; Dormer 2002, PMID 12031480). Strain S288c. Condition: Cultures of each transformant were grown in SD medium with casamino acids to early exponential phase (OD600=0.1-0.2) and exposed to H2O2 (0.4 mM) for 1 h. Genes negatively regulated (1):
GSH1

Chip-on-chip (direct evidence; Harbison 2004, PMID 15343339). Strain S288c. Genes bound (27):
YBR099C, YCR018C-A, MAK32, YCR102C, CRD1, BPL1, ENA1, RSM10, TVP23, MRX16, THI74, GYP8, STE2, TRX2, RCY1, PRP21, CYT2, SRX1, SPT23, RAM2, YMR172C-A, DDR48, YMR173W-A, MMT1, MRPL24,
ROY1, AFT2

Northern blot - wt vs mutant promoter sequence (direct evidence; Nevitt 2004, PMID 15565582). Strain S288c. Condition: oxidative stress (treatment with H2O2) early log phase. Genes positively regulated (1):
CIN5

ChIP (direct evidence; Lucau-Danila 2005, PMID 15713640). Strain S288c. Condition: YPD medium + 20 mg/L benomyl. Genes bound (8):
FRM2, IMA4, SOD1, CCP1, GTT2, ATR1, TSA1, FLR1

EMSA (direct evidence; He 2009, PMID 19304952). Strain S288c. Genes bound (2):
TRX2, CCP1

ChIP (direct evidence; Iwai 2010, PMID 20145245). Strain S288c. Condition: H2O2 treatment. Genes bound (1):
TRX2

ChIP (direct evidence; Teixeira 2010, PMID 20938527). Strain S288c. Condition: Mancozeb stress. Genes bound (2):
PDR3, FLR1

RT-PCR - wt vs mutant promoter sequence (direct evidence; Uluisik 2011, PMID 22114689). Strain BY4741. Condition: YNB growth for 1 h. Genes positively regulated (1):
ATR1

ChIP (direct evidence; Galdieri 2012, PMID 22137896). Strain S288c. Condition: benomyl stress. Genes bound (1):
FLR1

RT-PCR - wt vs mutant promoter sequence (direct evidence; Dejos 2013, PMID 23912082). Strain S288c. Condition: YNB medium. Genes positively regulated (2):
YCF1, FLR1

ChIP (direct evidence; Lee 2013, PMID 24005039). Strain S288c. Condition: oxidative stress. Genes bound (2):
CYC1, GTT2

EMSA (direct evidence; Ramya 2016, PMID 27543826). Strain S288c. Condition: in vitro. Genes bound (1):
ATG15

DNA footprinting (direct evidence; Wemmie 1994, PMID 7798263). Strain S288c. Condition: YPD medium; mid-log phase. Genes bound (1):
YCF1

Chip-on-chip (direct evidence; Lee 2002, PMID 12399584). Strain S288c. Condition: YPD medium; mid-log phase. Genes bound (101):
FEN2, ADH7, YDL071C, YDL068W, PRM7, YDR010C, SNQ2, RPL4B, RPS13, YAP6, EXG2, SRB7, BCP1, SEM1, RPL37B, PLM2, HSP31, FIT1, RMD6, YEL045C, ERG28, ICP55, YER079W, AAD16, AAD6,
ROG3, SNF4, ERG26, SEC9, RPS23A, TDH3, PHO81, WSC4, YHK8, COX6, STB5, OYE2, GSH1, CHS6, SAP185, MRPL49, SOD1, CPA2, ATP2, MCH2, FRE2, YKL066W, MRS4, DYN1, DRE2,
GTT2, BUD20, RPL10, FMP25, SEN2, REX3, YLR108C, AHP1, MET17, YLR366W, LSM3, MRPL4, YLR460C, COS3, ERO1, GTR1, VAN1, TEM1, USA1, CCS1, RPS10B, FAA4, PDR16, YNL134C, TOP2,
TCB2, ARP5, YNL057W, FRE7, MCH4, YOL118C, MSN1, PAP2, PET127, TMA46, CMR2, ADE2, YOR314W, SFG1, YPL062W, RET3, MSF1, TAH18, YPR064W, AAP1, SNR57, SNR6, SNR60, SNR66, YNCD0022C,
YNCG0009C

Chip-on-chip (direct evidence; Harbison 2004, PMID 15343339). Strain S288c. Condition: YPD medium; mid-log phase. Genes bound (71):
YDR010C, SNQ2, YAP6, EXG2, PMT7, SRB7, HSP31, GLY1, YEL045C, IES6, ICP55, YER079W, AAD16, AAD6, IGD1, ARO8, MRM2, RPL1B, YGL114W, SEC9, NMA2, YGR011W, ERG25, YHB1, YHK8,
OYE2, GSH1, LSB6, SAP185, SOD1, ADO1, CPA2, YMR1, RPS5, MRS4, DYN1, RHO4, DRE2, GTT2, YLL059C, HSU1, BUD20, RPL10, SEN2, YLR108C, AHP1, YLR302C, RPS22B, MRPL4, YLR460C,
YML131W, ERO1, ATR1, VAN1, TSA1, CCS1, FDO1, YNL134C, TCB2, GRE2, MCH4, YOL118C, RRI2, PAP2, DFR1, SFG1, YPR002C-A, ROX1, RIB1, HEK2, LYS20

Chip-on-chip (direct evidence; Workman 2006, PMID 16709784). Strain S288c. Genes bound (37):
GPX2, SNQ2, PSF1, EXG2, HSP31, RGI1, AAD6, IGD1, VID30, TRX2, OYE2, GSH1, LSB6, DRE2, SRP40, GTT2, BUD20, RPL10, YLR108C, AHP1, YLR297W, YLR460C, ATR1, VAN1, TSA1,
YAP1, EGT2, YGP1, MCH4, RRI2, ISU2, DSE3, OYE3, YPR015C, YPR063C, ROX1, FLR1

Chip-on-chip (direct evidence; Tan 2008, PMID 18287073). Strain S288c. Condition: SC medium + CDDP (cis-diamminedichloroplatinum ). Genes bound (37):
YBR116C, VVS1, HBT1, SED1, MFA1, HSP31, CEM1, AGX1, HSP12, ARO5, NQM1, SOL4, GND2, ARG4, ASG7, NCA3, BNA2, MTD1, TFS1, YLR252W, YLR297W, ADE13, MSC1, YMR090W, SNZ1,
ADE17, SIP18, GCV2, EGO4, ARG1, ADE2, RDL1, UIP4, GCV3, ADE1, UGA2, HSP26

Chip-on-chip (direct evidence; Tan 2008, PMID 18287073). Strain S288c. Condition: SC medium + MMS (methylmethanesulfonate). Genes bound (112):
TKL2, AAG1, GPX2, BUD3, PWP2, YCR102C, AAD4, HO, SFA1, FAP7, SYO1, STP4, SNQ2, VTC5, MRX16, YCF1, SWI5, CSN9, HSP78, SUR2, HPT1, TSA2, PFA5, PUF6, FCY22,
MET6, DSE1, AAD16, AAD6, ADE57, CWC23, YGR069W, YGR079W, NOP7, CLB1, TRX2, SOD2, CIC1, TRM5, RTC3, HXT5, DBP8, NMD3, OYE2, YIL168W, SDL1, UTP25, AIM19, TPK1, UTP10,
GSH1, SOD1, DAN1, LTV1, CUE2, MAE1, MRS4, RPF2, HSP104, POM33, NOC3, YLR108C, PCD1, UTP13, IFH1, SYM1, YLR255C, GSY2, TSR2, YLR460C, YML131W, ATR1, TSA1, ERG5, YPK2,
RGM1, ICY1, ADE4, DIA1, ADH6, SNO4, PRM1, ADE12, YNL194C, FPR1, NOP15, NOP2, YOL153C, GRE2, MCH4, PHM7, DDR2, CMK2, ETT1, PNS1, SER1, THI72, HSP82, IRC15, ASR1,
CLB2, TDA6, BNA4, TOD6, ALK2, UTP20, NTH2, RCR1, FLR1, HHT1, YRO2, YBR085C-A

Chip-on-chip (direct evidence; Salin 2008, PMID 18627600). Strain BY4742. Condition: YPD + Sodium selenite (1 mM), hydrogen peroxide (0.3 mM) or benomyl (20 microg/ml). Genes bound (364):
EHT1, FZO1, DTR1, HBN1, FRM2, HSP30, SLM5, YCR102C, PAU3, RDS1, AAD4, YDL241W, ADY3, YDL218W, MRX19, AIT1, GLT1, UGA3, UGX2, SFA1, HNT1, YDL124W, EXP1, YFH1, RTK1,
RPN4, RCR2, SNQ2, PST2, MRH1, ENA1, RSM10, YDR042C, CDC34, PST1, DOA4, ARO1, MRX16, YCF1, VPS61, RGP1, SAS4, CDC1, SND1, CTA1, HSP78, YAP6, GIC2, TRR1, TRP4,
COI1, RPP2B, ARO80, TSA2, RIB3, GRX2, RBA50, HSP31, MAK10, AFG1, RML2, FRD1, GLY1, IES6, UTR2, GCN4, MIT1, ARG56, ALD5, PTC2, TRP2, SSA4, COX15, SCC4, SPT15,
AAD6, AGP3, VTC2, QCR6, RTG2, YGL114W, SEC9, NMA2, RPL26B, KSS1, FMP48, CLB1, CAF130, BTN2, GTO1, CYS4, RTS3, MRPS35, CRH1, TDH3, PDX1, SNG1, YPP1, TRX2, YGR210C,
ZPR1, HSV2, AZR1, PHO81, YHB1, KEL2, PAU13, DFP4, CBP2, MUP3, ERG11, VPS29, YHR022C, MYO1, YHI9, CUP1-2, CTM1, ERP5, UBA4, OYE2, GND1, SSP1, IMA3, CSS1, RPI1,
RHO3, PRM5, HIS5, RGI2, PIG2, BET1, CFD1, DAL7, PAU15, ASG7, PIR5, HSP150, GSH1, LSB6, CAL4, GPI14, BNA1, ANB1, CYC1, SOD1, ADO1, CPA2, YMR1, IBA57, RPS4A,
HMS2, DAN4, DAL5, PAU16, SPE1, KTI12, HAP4, APE1, HSL1, CYT2, SRX1, YNK1, PHD1, NFU1, PTM1, GAP1, YKR041W, MRS4, KTR2, CCP1, GPT2, DRE2, YKR075C, ECM4, GTT2,
HSU1, YLL056C, YCT1, FRE6, COF1, LDB18, HSP104, SSA2, RTT109, BUD20, RPL10, YLR108C, AHP1, CCW12, HOG1, CRR1, FRE1, CCC1, SSP120, NDL1, HAP1, ATP14, YLR297W, YHC1, ECM38,
MET17, ACO1, RPL26A, YLR345W, CIS1, INA1, PUN1, YLR460C, PAU4, YML131W, ATR1, RPM2, UFO1, AIM33, ALO1, TSA1, ERG6, MIN4, YAP1, CCS1, YMR084W, YTA12, YMR090W, DDR48, MMT1,
MRPL24, ROY1, SCW10, FKS3, YMR315W, ADH6, LTO1, ZWF1, NAR1, LAP3, PDR16, RRG9, VID27, RHO5, RPS3, TDA7, YNL134C, CPT1, LEU4, MET4, TCB2, HHF2, ARE2, FRE4, BSC5,
PDR18, AIF1, COS10, PAU6, AAD15, IMA2, HXT11, GRE2, MCH4, RRI2, PTH4, SKM1, SHR5, ZEO1, PKH2, ARG1, GSH2, YAP7, SLG1, YOR008C-A, TIR4, ROD1, CIN5, DFG16, WHI2,
ASE1, ADE2, ATG40, PDR5, YRR1, DDP1, DCS2, ISU2, HER1, HNT3, BUD7, YOR302W, CPA1, SPS4, SFG1, HSH49, TYE7, YOR385W, YPL277C, SAM3, ATG41, CBP3, AFT2, OYE3, DAP1,
PRM4, EEB1, GLR1, ALD6, CMR3, TAH18, YPR063C, ROX1, UBA3, ISA2, YPR078C, MRL1, ASR1, RDS3, MRI1, CUR1, MET16, NUT2, BSP1, ARR2, ARR3, YPR202W, NTG1, CYS3, SSA1,
EFB1, VPS8, COR1, YBL044W, ECM13, YBL028C, RPL19B, YBR013C, OLA1, ZTA1, YBR053C, YRO2, NRG2, TIP1, TAT1, YBR085C-A, ARG3, IKS1, YJL052C-A, TDH1, YCR024C-B, LYS20, YDR524C-B, YGR038C-A, YGR038C-B,
YHR007C-A, YHR022C-A, YJR027W, YJR026W, YJR151W-A, YNR075C-A, YOL164W-A, SPO24, YJL047C-A, YGR161W-A, YGR161W-B, YHR214C-B, YHR214C-C, YLR412C-A

ChIP-exo (direct evidence; Rossi 2021, PMID 33692541). Strain BY4741. Condition: YPD medium, 25.C. Genes bound (134):
TEF2, RPS6B, GPX2, SSB1, RPN4, GAL3, SNQ2, RPL4B, ENA5, ENA2, ENA1, SWM1, GIC2, EFT2, API2, SNA2, HSP31, GLY1, IES6, ANP1, UTR5, HYP2, MIT1, RPS8B, GAT1,
QCR6, PHO4, FZF1, HXK2, HSF1, AFT1, BRP1, CAX4, TDH3, TRX2, YGR210C, ZPR1, ERG11, TDA3, YHK8, ENO2, OYE2, IMA3, CSS1, RGI2, VHR1, HXT9, HSP150, GSH1, LSB6,
TDH2, SOD1, RPS4A, YJR146W, HMS2, YKL097C, CWP2, MMO1, PHD1, YKR041W, UTH1, YSR3, FRE6, SSA2, PDC1, BUD20, RPL10, YLR108C, AHP1, CCW12, YLR156W, YLR159W, YLR161W, YLR162W, TUB4,
CRR1, ILV5, NAB6, ATR1, RPM2, USA1, TSA1, MIN4, YAP1, SOK2, CCS1, SUB1, AAC1, MMT1, ADH6, ZWF1, NAR1, PDR16, ELA1, YNL134C, SIS1, LST8, GRE2, MCH4, SHR5,
ZEO1, ADH1, MAM3, EFT1, ATG40, PDR5, ISU2, ENV9, SRL1, TYE7, CLN2, ATG41, ALD6, YPR064W, ROX1, TEF1, CDC19, SSA1, EFB1, RPS8A, RPL4A, BAP2, TAT1, UBX6, LYS20,
YDR524C-B, YGR035W-A, YIR018C-A, YLR157C-C, YLR156C-A, SPO24, YJL047C-A, YLR159C-A, YLR157W-E

ChIP-exo (direct evidence; PMID 40035556). Strain  CEN.PK 113-5D. Condition: Minimal medium + 40 mM of acetic acid. Genes bound (211):
HIS4, YCP4, CIT2, YCR006C, ADP1, PGK1, SLM5, PMP1, MRX19, GLT1, UGA3, PCL2, YDL124W, STP4, SIT4, RPN4, SNQ2, MRH1, TPI1, CDC34, PST1, RPS13, RRG1, SED1, MRX16,
YAP6, SWM1, GIC2, HXT3, AGE1, SNA2, RBA50, HSP31, GLY1, IES6, GTA1, HYP2, PMP2, GCN4, MIT1, MNN1, FCY2, VHR2, ARG56, MET6, BMH1, RPL29, QCR6, PHO4, RPL28,
YGK1, TOS8, OLE1, LEU1, PMA1, FMP48, ERG25, CLB1, CRH1, TDH3, YHB1, ENO1, SBP1, ERG11, SOD2, HXT4, DSE2, MPC2, SOL3, ENO2, CTR2, ROF1, OYE2, GND1, RHO3,
HIS5, RGI2, VHR1, GPP1, CIS3, RPA34, URA2, GSH1, LSB6, TDH2, BNA1, CPA2, RPS4A, HMS2, GPM1, KTI12, APE1, HSL1, CWP2, BLI1, FBA1, ASK1, SFK1, MMO1, PHD1,
YKR041W, UTH1, YCT1, AQY2, TPO1, ISA1, TRX1, PDC1, RFU1, BUD20, RPL10, FMP25, YLR108C, AHP1, CCW12, YLR112W, HOG1, SSP120, YLR297W, EXG1, MET17, FKS1, TAL1, ILV5, YML131W,
ATR1, RPM2, BUD22, ERG5, SOK2, CCS1, SUB1, RPL15B, NCW1, GID8, GAT2, GAS1, ADH6, PCL1, ZWF1, PDR16, ADE12, RHO5, RPS3, YGP1, MFA2, YNL134C, FYV6, RPL9B, SUN4,
HHT2, HHF2, RCF2, GRE2, MCH4, MDY2, SHR5, ZEO1, ADH1, CIN5, HMS1, WHI2, ETT1, ADE2, ISU2, HER1, IRC13, DFR1, ENV9, SRL1, CPA1, SPS4, SFG1, HSH49, TYE7,
GDS1, ATG41, CUP9, ISU1, SUT2, GLN1, VMA13, YPR063C, ROX1, TKL1, TPO3, CYC3, CDC19, YAL037W, EFB1, VPS8, YBL029C-A, YBL029W, RPL19B, HTA2, HTB2, HHF1, HHT1, YBR053C, YRO2,
ARG3, TDH1, UBX6, COQ21, LYS20, YDR524C-B, YER053C-A, DPI8, CMC4, SPO24, YJL047C-A

ChIP-exo (direct evidence; PMID 40035556). Strain  CEN.PK 113-5D. Condition: Minimal medium. Genes bound (44):
RPN4, SNQ2, YAP6, GLY1, HYP2, MIT1, PMA1, YHB1, ERG11, OYE2, GSH1, LSB6, HMS2, BLI1, FBA1, BUD20, RPL10, FMP25, YLR108C, AHP1, ATR1, CCS1, YNL134C, FYV6, GRE2,
MCH4, RRI2, MHF1, ADH1, PDR5, ALD6, MFM1, GLN1, YPR063C, ROX1, HTA2, HTB2, ECM15, HHF1, UBX6, LYS20, YDR524C-B, SPO24, YJL047C-A

lacZ - wt vs TF mutant (indirect evidence; Kennedy 1999, PMID 10209263). Strain BWG1-7a. Condition: SC medium+galactose; aerobic growth conditions. Genes positively regulated (1):
ERG9

lacZ - wt vs TF mutant (indirect evidence; Kennedy 1999, PMID 10209263). Strain BWG1-7a. Condition: SC medium+glucose; aerobic growth conditions. Genes positively regulated (1):
ERG9

Proteomics - wt vs TF mutant (indirect evidence; Lee 1999, PMID 10347154). Strain S288c. Condition: 15 minutes exposure to 0.2 mM H2O2 (SC growth medium). Genes positively regulated (23):
TPS1, CDC48, PST2, HSP78, TSA2, RPN11, CTT1, SOD2, SOD1, UBA1, RPT1, TAL1, DAK1, PGM2, ADH6, GOR1, ZWF1, YNL134C, GRE2, OYE3, GLR1, CYS3, LYS20

Proteomics - wt vs TF mutant (indirect evidence; Lee 1999, PMID 10347154). Strain S288c. Genes regulated, sign not stated (1):
PDI1

Northern blot - wt vs TF mutant (indirect evidence; Lee 1999, PMID 10347154). Strain S288c. Condition: 20 minutes exposure to 0.2 mM H2O2 (SC growth medium). Genes positively regulated (7):
TRR1, TRX2, GSH1, CCP1, AHP1, HSP82, SSA1

 (Charizanis 1999, PMID 10394911). Strain S288c. Genes regulated, sign not stated (2):
TRR1, TRX2

Northern blot - wt vs TF mutant (indirect evidence; Inoue 1999, PMID 10480913). Strain S288c. Condition: oxidative stress (cells treated with t-BHP). Genes positively regulated (1):
GPX2

lacZ - wt vs TF mutant (indirect evidence; Inoue 1999, PMID 10480913). Strain S288c. Condition: oxidative stress (cells treated with H2O2). Genes positively regulated (1):
GSH1

 (Inoue 1999, PMID 10480913). Strain S288c. Genes regulated, sign not stated (1):
GLR1

Northern blot - wt vs TF mutant (indirect evidence; Delneri 1999, PMID 10581269). Strain S288c. Condition: oxidative stress (diethyl maleic acid ester - gluthatione antagonist). Genes positively regulated (2):
AAD4, AAD6

Northern blot - wt vs TF mutant (indirect evidence; Sugiyama 2000, PMID 10809786). Strain S288c. Condition: oxidative stress. Genes positively regulated (2):
GSH1, GSH2

lacZ - wt vs TF mutant (indirect evidence; Dumond 2000, PMID 10844671). Strain W303a. Condition: Exponential cells grown in galactose minimal medium followed by oxidative stress (0.4mM H2O2). Genes positively regulated (11):
DUR12, GLT1, TRR1, CAN1, PRB1, DAL2, LYS1, MDH2, PUT4, RLM1, ASN1

Northern blot - wt vs TF mutant (indirect evidence; Dumond 2000, PMID 10844671). Strain W303a. Condition: Exponential cells grown in galactose minimal medium followed by oxidative stress (0.4mM H2O2). Genes positively regulated (3):
GLT1, OCH1, LYS1

lacZ - wt vs TF mutant (indirect evidence; Dumond 2000, PMID 10844671). Strain W303a. Condition: Exponential cells grown in galactose minimal medium. Genes positively regulated (5):
PRB1, OCH1, ACC1, PLC1, RLM1

Microarray analysis - wt vs TF mutant (indirect evidence; Dumond 2000, PMID 10844671). Strain W303a. Condition: Exponential cells grown in galactose minimal medium. Genes positively regulated (10):
PRB1, GPM1, CWP2, ERV25, GAS1, SEC12, MDH2, ADH1, DPM1, TDH1

lacZ - wt vs TF mutant (indirect evidence; Dumond 2000, PMID 10844671). Strain W303a. Condition: Exponential cells grown in galactose minimal medium. Genes negatively regulated (6):
GLY1, SCS3, RNR4, RNR3, INO1, SHM2

lacZ - wt vs TF mutant (indirect evidence; Dumond 2000, PMID 10844671). Strain W303a. Condition: Exponential cells grown in galactose minimal medium followed by oxidative stress (0.4mM H2O2). Genes negatively regulated (5):
GLY1, RNR4, RNR3, SHM2, MIH1

Microarray analysis - wt vs TF mutant (indirect evidence; Dumond 2000, PMID 10844671). Strain W303a. Condition: Exponential cells grown in galactose minimal medium. Genes negatively regulated (4):
GLY1, SCS3, RNR4, SHM2

Microarray analysis - wt vs TF mutant (indirect evidence; Dumond 2000, PMID 10844671). Strain W303a. Condition: Exponential cells grown in galactose minimal medium followed by oxidative stress (0.4mM H2O2). Genes negatively regulated (4):
GLY1, SCS3, RNR4, SHM2

Northern blot - wt vs TF mutant (indirect evidence; Dumond 2000, PMID 10844671). Strain W303a. Condition: Exponential cells grown in galactose minimal medium. Genes negatively regulated (1):
SCS3

Northern blot - wt vs TF mutant (indirect evidence; Dumond 2000, PMID 10844671). Strain W303a. Condition: Exponential cells grown in galactose minimal medium followed by oxidative stress (0.4mM H2O2). Genes negatively regulated (1):
SCS3

Northern blot - wt vs TF mutant (indirect evidence; Dumond 2000, PMID 10844671). Strain W303a. Condition: Exponential cells grown in galactose minimal medium. Genes positively regulated (1):
OCH1

lacZ - wt vs TF mutant (indirect evidence; Dumond 2000, PMID 10844671). Strain W303a. Condition: Glucose medium; early-log phase. Genes negatively regulated (1):
RPI1

lacZ - wt vs TF mutant (indirect evidence; Dumond 2000, PMID 10844671). Strain W303a. Condition: Glucose medium; late-log phase. Genes positively regulated (1):
RPI1

lacZ - wt vs TF mutant (indirect evidence; Dumond 2000, PMID 10844671). Strain W303a. Condition: Glucose medium; late-log phase + oxidative stress (0.4 mM H2O2. Genes positively regulated (1):
RPI1

RT-PCR - wt vs TF mutant (indirect evidence; Dumond 2000, PMID 10844671). Strain W303a. Condition: Glucose medium; early-log phase. Genes negatively regulated (1):
RPI1

RT-PCR - wt vs TF mutant (indirect evidence; Dumond 2000, PMID 10844671). Strain W303a. Condition: Glucose medium; late-log phase. Genes positively regulated (1):
RPI1

RT-PCR - wt vs TF mutant (indirect evidence; Dumond 2000, PMID 10844671). Strain W303a. Condition: Glucose medium; late-log phase + oxidative stress (0.4 mM H2O2. Genes positively regulated (1):
RPI1

 (Jungwirth 2000, PMID 10903515). Strain S288c. Genes regulated, sign not stated (2):
YCF1, FLR1

Northern blot - wt vs TF mutant (indirect evidence; Ross 2000, PMID 10930459). Strain S288c. Condition: midlog-phase growing cultures treated with 0.1 mM H2O2 for 20 min. Genes positively regulated (2):
TRR1, TRX2

RT-PCR - wt vs TF mutant (indirect evidence; Delaunay 2000, PMID 11013218). Strain S288c. Condition: H2O2 treatment. Genes positively regulated (2):
TRR1, TRX2

Proteomics - wt vs TF mutant (indirect evidence; Vido 2001, PMID 11078740). Strain YPH98. Condition: Exponential-phase cells; 1 mM Cd. Genes positively regulated (2):
TRR1, TRX2

Microarray analysis - wt vs TF mutant (indirect evidence; Gasch 2000, PMID 11102521). Strain DBY7286. Condition: YPD 0.32 mM H2O2 (20 min). Genes positively regulated (1):
TRR2

Microarray analysis - wt vs TF mutant (indirect evidence; Gasch 2000, PMID 11102521). Strain DBY7286. Condition: YPD 0.32 mM H2O2 (20 min). Genes negatively regulated (1):
BET3

lacZ - wt vs TF mutant (indirect evidence; Bourdineaud 2000, PMID 11115121). Strain S288c. Condition: YPD medium; mid-log phase. Genes positively regulated (1):
TIR1

Northern blot - wt vs TF mutant (indirect evidence; Tenreiro 2001, PMID 11162502). Strain S288c. Condition: benomyl stress. Genes positively regulated (1):
FLR1

Northern blot - wt vs TF mutant (indirect evidence; Rep 2001, PMID 11401713). Strain CEN.PK2-1C. Condition: Oxidative stress; 0.1 mM H2O2 added to cells grown in YPD medium to mid-exponential phase. Genes positively regulated (2):
AHP1, GRE2

lacZ - wt vs TF mutant (indirect evidence; Wong 2002, PMID 11741925). Strain S288c. Condition: H2O2 treatment. Genes positively regulated (2):
TSA2, TSA1

lacZ - wt vs TF mutant (indirect evidence; Jiao 2002, PMID 11788965). Strain S288c. Condition: SPO (sporulation) medium. Genes positively regulated (1):
REC102

lacZ - wt vs TF mutant (indirect evidence; Westwater 2002, PMID 11816031). Strain S288c. Condition: were grown in SD medium with appropriate supplements, including methionine, to early exponential phase OD600 = 0.15 and exposed to CdCl2 (0.3 mM) for 1 h. Genes positively regulated (1):
GSH1

lacZ - wt vs TF mutant (indirect evidence; Hong 2002, PMID 11821410). Strain S288c. Condition: oxidative stress (cells treated with H2O2 and diamide). Genes positively regulated (1):
TSA2

lacZ - wt vs TF mutant (indirect evidence; Cohen 2002, PMID 12006656). Strain BY4740. Condition: Oxidative stress; cells grown in SD medium in the presence of 0.6 mM H2O2 for 1 h. Genes positively regulated (1):
SRX1

Proteomics - wt vs TF mutant (indirect evidence; Hasan 2002, PMID 12100562). Strain YPH98. Condition: Oxidative stess; cells grown in YNB medium to exponential phase exposed to 0.5 mM H2O2 for 30 min. Genes positively regulated (28):
TKL2, TPS1, ARA1, ARO4, GLK1, GRX1, CDC48, PST2, HSP78, TSA2, ALD5, HSP12, PNC1, CTT1, PRE3, CPA2, UBA1, UGP1, CCP1, HSP104, AHP1, TFS1, HSP60, TSA1, PGM2,
DDR48, OYE3, OLA1

lacZ - wt vs TF mutant (indirect evidence; Serrano 2002, PMID 12453218). Strain S288c. Condition: Alkaline pH stress; Cells cultivated in SC medium at pH 8. Genes positively regulated (1):
ENA1

lacZ - wt vs TF overexpression (indirect evidence; Sharma 2002, PMID 12455987). Strain S288c. Condition: Minimal medium; mid-log phase. Genes positively regulated (2):
YCF1, BPT1

lacZ - wt vs TF mutant (indirect evidence; Wong 2003, PMID 12614847). Strain S288c. Condition: Oxidative stress, Exponential-phase cells cultivated in SC medium supplemented with 0.5 mM H2O2. Genes positively regulated (1):
TSA2

lacZ - wt vs TF mutant (indirect evidence; Wheeler 2003, PMID 14514673). Strain S288c. Condition: exposure to 1-chloro-2,4-dintrobenzene (CDNB). Genes positively regulated (1):
GSH1

Northern blot - wt vs TF mutant (indirect evidence; Wysocki 2004, PMID 14978214). Strain S288c. Condition: Arsenite stress; Exponential-phase cells cultivated in YNB growth medium supplemented with 1 mM sodium arsenite. Genes positively regulated (5):
TRR1, TRX2, GSH1, GRE2, GLR1

Northern blot - wt vs TF mutant (indirect evidence; Wysocki 2004, PMID 14978214). Strain S288c. Genes regulated, sign not stated (2):
HSP12, CTT1

lacZ - wt vs TF mutant (indirect evidence; Tsuzi 2004, PMID 15135069). Strain S288c. Condition: oxidative stress. Genes positively regulated (1):
GPX2

Northern blot - wt vs TF mutant (indirect evidence; Menezes 2004, PMID 15147884). Strain S288c. Condition: arsenic stress (arsenate and arsenite). Genes positively regulated (3):
YCF1, ARR2, ARR3

lacZ - wt vs TF mutant (indirect evidence; Viladevall 2004, PMID 15299026). Strain S288c. Condition: Oxidative stress; Exposure of exponential growing cells in YPD to 2 mM H2O2. Genes positively regulated (1):
PRX1

Northern blot - wt vs TF mutant (indirect evidence; Nevitt 2004, PMID 15565582). Strain S288c. Condition: oxidative stress (treatment with diamide); early log phase. Genes positively regulated (1):
GSH1

Microarray analysis - wt vs TF mutant (indirect evidence; Haugen 2004, PMID 15575969). Strain BY4741. Condition: Synthetic complete medium after 2h exposure to 100 microM AsIII (30.C). Genes negatively regulated (23):
ADH5, MSI1, POL4, RKM4, SAM2, SPS2, SPS1, RNR1, RTT105, YFR057W, CTR2, FBA1, MAE1, PCD1, SPO77, TPO4, ECM23, URN1, YAL037W, NRG2, RDH54, PFF1, YBR075W

Microarray analysis - WT vs TF Deletion (indirect evidence; Haugen 2004, PMID 15575969). Strain BY4741. Condition: Grown in synthetic complete (SC) medium at 30°C to a density of 10^7 cells per mL. Transcription factor gene deletion. Genes positively regulated (25):
AAG1, PHO89, SRO9, MRH1, TVP23, RPL12B, RPS2, FMP48, UTP22, NSR1, MGA1, RPS20, HXT1, SPL2, PIR3, YLR326W, HXT2, ERB1, CYB5, BIO3, RPL25, RPS10A, RPL33A, NOC4, URA7

Microarray analysis - WT vs TF Deletion (indirect evidence; Haugen 2004, PMID 15575969). Strain BY4741. Condition: Grown in synthetic complete (SC) medium at 30°C to a density of 10^7 cells per mL. Transcription factor gene deletion. Genes negatively regulated (19):
FUS1, MPH2, MCH1, IVY1, CHL4, GLE2, PAU11, CHC1, BTN2, AMA1, BZZ1, MPC2, VPS36, YRF1-5, YML131W, ALD3, POL2, YBL109W, YJL032W

 (Takatsume 2005, PMID 15656669). Strain S288c. Genes regulated, sign not stated (1):
TRX2

Microarray analysis - wt vs TF mutant (indirect evidence; Lucau-Danila 2005, PMID 15713640). Strain S288c. Genes regulated, sign not stated (24):
YCR102C, RTN2, SNQ2, AAD6, DST1, BTN2, SNG1, HXT4, OYE2, SDL1, VHR1, OSI1, ECM4, YLL056C, TPO1, CIS1, YLR460C, YML131W, AAD14, APJ1, GRE2, HSP10, PDR5, ALD4

Microarray analysis - wt vs TF overexpression (indirect evidence; Bourges 2005, PMID 15967791). Strain S288c. Condition: Myxothiazol - Cells were cultivated in YPGal for 7 h and 50 min. Acetoin or acetaldehyde were added at concentrations of 10 mM, and the cells were incubated for 10 min. 8 M myxothiazol was then added, and the cells were incubated for another 10 min. Genes positively regulated (1):
CTA1

Microarray analysis - wt vs TF overexpression (indirect evidence; Bourges 2005, PMID 15967791). Strain S288c. Condition: Myxothiazol - Cells were cultivated in YPGal for 7 h and 50 min. Acetoin or acetaldehyde were added at concentrations of 10 mM, and the cells were incubated for 10 min. 8 M myxothiazol was then added, and the cells were incubated for another 10 min. Genes negatively regulated (1):
CTT1

Northern blot - wt vs TF mutant (indirect evidence; Barreto 2006, PMID 16936141). Strain W303-1A. Condition: Cells were grown in YPD medium until a concentration of 1.5E07 cells per mL then 0.2 mM 1-chloro-2,4-dinitrobenzene (CDNB) was added and samples obtained after 30 min. Genes positively regulated (3):
GTO1, ECM4, GTT2

Northern blot - wt vs TF mutant (indirect evidence; Barreto 2006, PMID 16936141). Strain W303-1A. Condition: Cells were grown in YPD medium until a concentration of 1.5E07 cells per mL then 0.2 mM 1-chloro-2,4-dinitrobenzene (CDNB) was added and samples obtained after 60 min. Genes positively regulated (3):
GTO1, ECM4, GTT2

Northern blot - wt vs TF mutant (indirect evidence; Barreto 2006, PMID 16936141). Strain W303-1A. Condition: Cells were grown in YPD medium until a concentration of 1.5E07 cells per mL then 2.5 mM diamide was added and samples obtained after 30 min. Genes positively regulated (4):
GTO1, GTT1, ECM4, GTT2

Northern blot - wt vs TF mutant (indirect evidence; Barreto 2006, PMID 16936141). Strain W303-1A. Condition: Cells were grown in YPD medium until a concentration of 1.5E07 cells per mL then 2.5 mM diamide was added and samples obtained after 60 min. Genes positively regulated (3):
GTO1, ECM4, GTT2

Northern blot - wt vs TF mutant (indirect evidence; Barreto 2006, PMID 16936141). Strain W303-1A. Condition: Cells were grown in SC medium until a concentration of 1.5E07 cells per mL then 5 microg/mL CdCl2 was added and samples obtained after 30 min. Genes positively regulated (2):
ECM4, GTT2

Northern blot - wt vs TF mutant (indirect evidence; Barreto 2006, PMID 16936141). Strain W303-1A. Condition: Cells were grown in SC medium until a concentration of 1.5E07 cells per mL then 5 microg/mL CdCl2 was added and samples obtained after 60 min. Genes positively regulated (2):
ECM4, GTT2

Northern blot - wt vs TF mutant (indirect evidence; Barreto 2006, PMID 16936141). Strain W303-1A. Condition: Cells were grown in YPD medium until a concentration of 1.5E07 cells per mL then 1 mM t-BOOH was added and samples obtained after 30 min. Genes positively regulated (2):
ECM4, GTT2

Northern blot - wt vs TF mutant (indirect evidence; Barreto 2006, PMID 16936141). Strain W303-1A. Condition: Cells were grown in YPD medium until a concentration of 1.5E07 cells per mL then 1 mM t-BOOH was added and samples obtained after 60 min. Genes positively regulated (2):
ECM4, GTT2

Northern blot - wt vs TF mutant (indirect evidence; Paes de Faria 2006, PMID 17145557). Strain S288c. Condition: H2O2 treatment. Genes positively regulated (1):
TRX2

Northern blot - wt vs TF overexpression (indirect evidence; Paes de Faria 2006, PMID 17145557). Strain S288c. Condition: H2O2 treatment. Genes positively regulated (1):
SUA7

Northern blot - wt vs TF mutant (indirect evidence; Thorsen 2007, PMID 17327492). Strain W303-1A. Condition: 0.2 mM As(III), 1 h. Genes positively regulated (3):
MET3, MET14, MET17

Western blot - wt vs TF mutant (indirect evidence; Skoneczna 2007, PMID 17395014). Strain S288c. Condition: Yeast cells were pregrown to 5 × 106 cells/ml in SD medium and then challenged for 1 h with 0.1 or 0.2 mM hydrogen peroxide. Genes positively regulated (1):
HSP31

Northern blot - wt vs TF mutant (indirect evidence; Okazaki 2007, PMID 17707237). Strain BY4742. Condition: cells expressing  GFP-fused Yap1 versus cells expressing GFP-fused Yap1  (CTT,CAT) with mutated cysteine and alanine residues. Genes positively regulated (1):
TRX2

RT-PCR - wt vs TF mutant (indirect evidence; Teixeira 2008, PMID 18086556). Strain S288c. Condition: Exponential-phase cells cultivated in minimal medium supplemented with 2 mg/mL Mancozeb. Genes positively regulated (3):
RPN4, YRR1, PDR3

lacZ - wt vs TF mutant (indirect evidence; Teixeira 2008, PMID 18086556). Strain S288c. Condition: Exponential-phase cells cultivated in minimal medium supplemented with 2 mg/mL Mancozeb. Genes positively regulated (1):
FLR1

lacZ - wt vs TF mutant (indirect evidence; Ng 2008, PMID 18206664). Strain BY4743. Condition: wt vs yap1skn7DELTA double deletion mutant ( no information available in the article regarding  each single  gene deletion)  SD media mid exp cells. Genes positively regulated (1):
TRX2

RT-PCR - wt vs TF mutant (indirect evidence; Menezes 2008, PMID 18439143). Strain BY4741. Condition: 2mM Na2HAsO or NaAsO2. Genes positively regulated (3):
TRX2, GSH1, SOD1

lacZ - wt vs TF mutant (indirect evidence; Ilina 2008, PMID 18593383). Strain S288c. Condition: As(III) stress; Exponential-phase cells cultivated in the presence of 0.1 mM As(III) for 6 h. Genes regulated, sign not stated (1):
ARR3

Microarray analysis - wt vs TF mutant (indirect evidence; Kelley 2009, PMID 19503593). Strain BY4741. Condition: YPD 30.C from 0.1 mM H2O2 to 0.4 mM H2O2. Genes positively regulated (7):
CAN1, OSI1, AHP1, ATR1, ADE17, DBP2, PDR5

Microarray analysis - wt vs TF mutant (indirect evidence; Kelley 2009, PMID 19503593). Strain BY4741. Condition: YPD 30.C 0.1 mM H2O2. Genes positively regulated (4):
ARD1, OSI1, AHP1, YOR248W

lacZ - wt vs TF mutant (indirect evidence; Castro-Prego 2009, PMID 19807692). Strain S288c. Condition: 1mM H2O2. Genes positively regulated (1):
IXR1

RT-PCR - wt vs TF mutant (indirect evidence; Teixeira 2011, PMID 21148207). Strain S288c. Condition: Spermidine. Genes positively regulated (1):
QDR3

lacZ - wt vs TF mutant (indirect evidence; Zhang 2011, PMID 21205635). Strain S288c. Condition: genotoxic stress. Genes negatively regulated (1):
RNR3

lacZ - wt vs TF mutant (indirect evidence; Zhang 2011, PMID 21205635). Strain S288c. Condition: oxidative stress. Genes negatively regulated (1):
RNR3

Luciferase - wt vs TF mutant (indirect evidence; Bakhrat 2011, PMID 21365285). Strain S288c. Condition: YPD medium; mid-log phase. Genes negatively regulated (1):
UFO1

RT-PCR - wt vs TF mutant (indirect evidence; Cabrito 2011, PMID 21831043). Strain S288c. Condition: 2,4-D treatment. Genes positively regulated (1):
PDR18

RT-PCR - wt vs TF mutant (indirect evidence; Elsztein 2011, PMID 21854579). Strain S288c. Condition: YPD + heat shock (42ºC). Genes positively regulated (4):
PKH1, SLT2, HSP150, CHS1

RT-PCR - wt vs TF mutant (indirect evidence; Elsztein 2011, PMID 21854579). Strain S288c. Condition: YPD + PHMB (polyhexamethyl biguanide). Genes positively regulated (4):
MSN4, NCW2, GAS1, KRE6

RT-PCR - wt vs TF mutant (indirect evidence; Elsztein 2011, PMID 21854579). Strain S288c. Condition: YPD + heat shock (42ºC). Genes negatively regulated (4):
MSN2, CIN5, RLM1, MNN9
